MNXR176324: UDP-galactose-dependent digalactosyldiacylglycerol synthase

Reaction: UDP (MNXM1102128) + 1-18:1-2-16:0-digalactosyldiacylglycerol (MNXM13871) + H(+) (MNXM1) = UDP-alpha-D-galactose (MNXM1104754) + 1-(9Z-octadecenoyl)-2-hexadecanoyl-3-beta-D-galactosyl-sn-glycerol (MNXM9557)
Mass and charge balanced.
Compounds:
- UDP (MNXM1102128; chebi:58223), C9H11N2O12P2, charge -3, SMILES O=C1C=CN([C@@H]2O[C@H](COP(=O)([O-])OP(=O)([O-])[O-])[C@@H](O)[C@H]2O)C(=O)N1
- 1-18:1-2-16:0-digalactosyldiacylglycerol (MNXM13871; metacycM:CPD-8160), C49H90O15, charge 0, SMILES CCCCCCCC/C=C\CCCCCCCC(=O)OC[C@H](CO[C@@H]1O[C@H](CO[C@@H]2O[C@H](CO)[C@H](O)[C@H](O)[C@H]2O)[C@H](O)[C@H](O)[C@H]1O)OC(=O)CCCCCCCCCCCCCCC
- H(+) (MNXM1; mnx:PROTON), H, charge 1, SMILES [H+]
- UDP-alpha-D-galactose (MNXM1104754; chebi:66914), C15H22N2O17P2, charge -2, SMILES O=C1C=CN([C@@H]2O[C@H](COP(=O)([O-])OP(=O)([O-])O[C@H]3O[C@H](CO)[C@H](O)[C@H](O)[C@H]3O)[C@@H](O)[C@H]2O)C(=O)N1
- 1-(9Z-octadecenoyl)-2-hexadecanoyl-3-beta-D-galactosyl-sn-glycerol (MNXM9557; chebi:90507), C43H80O10, charge 0, SMILES CCCCCCCC/C=C\CCCCCCCC(=O)OC[C@H](CO[C@@H]1O[C@H](CO)[C@H](O)[C@H](O)[C@H]1O)OC(=O)CCCCCCCCCCCCCCC
EC numbers: 2.4.1.241 (digalactosyldiacylglycerol synthase)

The same reaction in each source database:
- ModelSEED rxn22688 (UDP-galactose-dependent digalactosyldiacylglycerol synthase; DGD1; DGD2; DGDG synthase (ambiguous); RXN-1225.c.metaexp.CPD-2187_CPD-8160; UDP-galactose-dependent DGDG synthase; UDP-galactose:3-(beta-D-galactosyl)-1,2-diacyl-sn-glycerol 6-alpha-galactosyltransferase; UDP-galactose:MGDG galactosyltransferase; digalactosyldiacylglycerol synthase): UDP-galactose + 1-(9Z-octadecenoyl)-2-hexadecanoyl-3-O-beta-D-galactosyl-sn-glycerol = UDP + 1-18:1-2-16:0-digalactosyldiacylglycerol
- ModelSEED rxn32815 (RXNQT-4223; DGD1; DGD2; DGDG synthase (ambiguous); UDP-galactose-dependent DGDG synthase; UDP-galactose-dependent digalactosyldiacylglycerol synthase; UDP-galactose:3-(beta-D-galactosyl)-1,2-diacyl-sn-glycerol 6-alpha-galactosyltransferase; UDP-galactose:MGDG galactosyltransferase; digalactosyldiacylglycerol synthase; rxn1518_m): UDP-galactose + 1-(9Z-octadecenoyl)-2-hexadecanoyl-3-O-beta-D-galactosyl-sn-glycerol = UDP + 1-18:1-2-16:0-digalactosyldiacylglycerol
- ModelSEED rxn32818 (UDP-galactose-dependent digalactosyldiacylglycerol synthase; DGD1; DGD2; DGDG synthase (ambiguous); RXN-1225.d.metaexp.CPD-2187_CPD-8160; UDP-galactose-dependent DGDG synthase; UDP-galactose:3-(beta-D-galactosyl)-1,2-diacyl-sn-glycerol 6-alpha-galactosyltransferase; UDP-galactose:MGDG galactosyltransferase; digalactosyldiacylglycerol synthase): UDP-galactose + 1-(9Z-octadecenoyl)-2-hexadecanoyl-3-O-beta-D-galactosyl-sn-glycerol = UDP + 1-18:1-2-16:0-digalactosyldiacylglycerol
- ModelSEED rxn37715 (RXN-1225.c.araexp.CPD-2187_CPD-8160): 1-(9Z-octadecenoyl)-2-hexadecanoyl-3-O-beta-D-galactosyl-sn-glycerol + UDP-D-galactopyranose = UDP + 1-18:1-2-16:0-digalactosyldiacylglycerol
